Cdh23: innate immunity interactions
Curated in InnateDB. Organism: Mus musculus.

Cdh23 interacts with Tal1 (physical association; Cdh23 dna). chromatin immunoprecipitation assay, hematopoietic progenitor cell, hematopoietic cell line, PMID 19346495